Complex: AR-FOXH1 complex
Species: Homo sapiens
Database: CORUM
Description: FOXH1 represses both ligand-dependent and -independent transactivation of the androgen receptor (AR) in LNCaP cells. The interaction between FOXH1 and AR is not ligand-dependent.
Functions: nucleus; regulation of DNA-templated transcription; response to testosterone; cellular response to steroid hormone stimulus
Drugs: Using luciferase reporter gene experiments in LNCaP cells, it was shown that (the non-FDA approved drug) dihydrotestosterone (DHT) increases the activity of the AR-FOXH1 complex (PMID: 16120611). However, FOXH1 acts as co-repressor of the androgen receptor.
Cell line: LNCaP cells; COS-7 cells
Purification: two hybrid; coimmunoprecipitation; fluorescence microscopy
Reference: PMID 16120611

Subunits (2):
- FOXH1 (forkhead box H1): Forkhead box protein H1
- AR (androgen receptor): Androgen receptor
